MNXR172772: L-xylulose reductase

Reaction: L-ribulose + H(+) + NADPH = ribitol + NADP(+)
Mass and charge balanced.
Compounds:
- L-ribulose (MNXM1371689; chebi:16880), C5H10O5, charge 0, SMILES O=C(CO)[C@@H](O)[C@@H](O)CO
- H(+) (MNXM1; mnx:PROTON), H, charge 1, SMILES [H+]
- NADPH (MNXM738702; chebi:57783), C21H26N7O17P3, charge -4, SMILES NC(=O)C1=CN([C@@H]2O[C@H](COP(=O)([O-])OP(=O)([O-])OC[C@H]3O[C@@H](N4C=NC5=C4N=CN=C5N)[C@H](OP(=O)([O-])[O-])[C@@H]3O)[C@@H](O)[C@H]2O)C=CC1
- ribitol (MNXM1820; chebi:15963), C5H12O5, charge 0, SMILES OC[C@@H](O)[C@@H](O)[C@@H](O)CO
- NADP(+) (MNXM5; chebi:58349), C21H25N7O17P3, charge -3, SMILES NC(=O)C1=CC=C[N+]([C@@H]2O[C@H](COP(=O)([O-])OP(=O)([O-])OC[C@H]3O[C@@H](N4C=NC5=C4N=CN=C5N)[C@H](OP(=O)([O-])[O-])[C@@H]3O)[C@@H](O)[C@H]2O)=C1
EC numbers: 1.1.1.10 (L-xylulose reductase)

The same reaction in each source database:
- SABIO-RK 14970: H+ + NADPH + L-Ribulose = NADP+ + Ribitol
